TOM1L1 (Homo sapiens): relations recorded in Comparative Toxicogenomics Database
Pathway Commons computed the links between genes from records about chemicals. Many just mean that two genes share a chemical or a treatment in the cited papers.

TOM1L1 has its expression controlled by NOG [PMID 27188386].
TOM1L1 is affected by 3-Nitrobenzanthrone [PMID 34036453]; FR900359 [PMID 37730182]; acrolein [PMID 32845096]; all-trans-retinoic acid [PMID 23724009]; amiodarone [PMID 19774075]; aristolochic acid A [PMID 33212167]; benzo[a]pyrene [PMID 27901495]; copper(II) sulfate [PMID 19549813]; coumarin [PMID 35688186]; cyclosporin A [PMID 25562108]; dicrotophos [PMID 28302478]; dorsomorphin [PMID 27188386]; doxorubicin [PMID 29803840]; ivermectin [PMID 32959892]; methylmercury chloride [PMID 23179753, 27188386]; ozone [PMID 32845096]; silicon dioxide [PMID 23806026]; sodium arsenite [PMID 28595984, 34032870]; trichostatin A [PMID 26705709]; valproic acid [PMID 26272509, 27188386, 28001369]; vorinostat [PMID 27188386].